MNXR178755: TRANS-RXNAVI-26433.ce.brachyexp.CPD-7043_CPD-7043

Reaction: Amylopectin [side 1] = Amylopectin [side 2]
Mass and charge balanced. Transport between compartments.

The same reaction in each source database:
- ModelSEED rxn29423 (TRANS-RXNAVI-26433.ce.brachyexp.CPD-7043_CPD-7043): Amylopectin [outside] = Amylopectin [inside]
- VMH AMYLOPECT900tex: Amylopectin, 900 repeat units [extracellular] => Amylopectin, 900 repeat units [periplasm]
